MNXR119633: reaction in the MetaNetX namespace

Reaction: hercynylselenocysteine (MNXM1100456) + H2O (WATER) = hercynine (MNXM2541) + L-selenocysteine (MNXM732923) + O2 (MNXM735438)
Not balanced or not checked.
Compounds:
- hercynylselenocysteine (MNXM1100456; chebi:79070), C12H20N4O4Se, charge 0, SMILES C[N+](C)(C)[C@@H](CC1=CNC([Se]C[C@H](N)C(=O)O)=N1)C(=O)[O-]
- H2O (WATER; mnx:WATER), H2O, charge 0, SMILES [H]O[H]
- hercynine (MNXM2541; chebi:15781), C9H15N3O2, charge 0, SMILES C[N+](C)(C)[C@@H](CC1=CNC=N1)C(=O)[O-]
- L-selenocysteine (MNXM732923; chebi:57843), C3H7NO2Se, charge 0, SMILES [NH3+][C@@H](C[SeH])C(=O)[O-]
- O2 (MNXM735438; chebi:15379), O2, charge 0, SMILES O=O

The same reaction in each source database:
- MetaCyc RXN-15803: hercynine + L-selenocysteine + dioxygen => hercynylselenocysteine + H2O
- ModelSEED rxn45483: O2 + Hercynine + Selenocysteine = H2O + hercynylselenocysteine
